Organism: Lactobacillus acidophilus (strain ATCC 700396 / NCK56 / N2 / NCFM)

Sub-pathway: D-alanine from L-alanine
Step 1 of 1: Alanine racemase, gene alr (LBA0269), UniProt Q5FMB2, EC 5.1.1.1
  L-alanine = D-alanine [RHEA:20249]
  Cofactors: pyridoxal 5'-phosphate
  Function: Catalyzes the interconversion of L-alanine and D-alanine. May also act on other amino acids.
  Evidence for the pathway: by sequence model

Pathway: D-alanine biosynthesis (amino-acid biosynthesis) in Lactobacillus acidophilus (strain ATCC 700396 / NCK56 / N2 / NCFM).
